mono-(2-ethylhexyl)phthalate
Rattus norvegicus, Comparative Toxicogenomics Database, MeSH C016599

Mono-(2-ethylhexyl)phthalate results in increased expression of mRNA:
- Ajuba, Atf3, B3galt1, Bcl6, Btg2, Ccn1, Ccn2, Ccrl2, Cd69, Cdo1, Ctsl, Cxcl1, Cxcl10, Cyp17a1, Dipk2a, Dusp1, Dusp5, Dusp6, Edn1, Efnb2, Egr1, Egr3, Egr4, Elf1, F3, Fibin, Fmo2, Fmo3, Fos, Gnrhr, Ier3, Il1a, Jun, Junb, Kcnk6, Lipa, Lurap1l, Maff, Mafk, Map1b, Mtus1, Mycn, Nfkb2, Nfkbia, Nfkbiz, Nr0b1, Phf21b, Pld1, Ppp1r15a, Rab20, Rin3, Rnd1, Rnd3, Sh3rf1, Spry4, Star, Stc1, Stxbp6, Susd3, TBS1, Thbs1, Tmem37, Tnfaip3, Tpm1, Txk, Zbtb16, Zc3h12a, Zfp36 (PMID 16809437)
- A2m, Bgn, Cd59b, Cdh17, Glipr2, Gstm2, Hpx, Ly6h, Mgst2, Pam, Pdyn, Pla1a, Rbm3, RT1-CE2, Serpinb1a, Testin, Timp1, Vgf (PMID 38113427)
- Dll1, Dll4, Jag1, Jag2, Notch1, Notch2, Notch3, Notch4 (PMID 36988346)
- Acads, Acox1, Apoe, Ebp, Hmgcs1, Scarb1 (PMID 22087261)
- Ahr, Cyp1b1, Ephx1, Fabp3, Hsd17b4 (PMID 12706301)
- Cxcl6, Il10, Il6, Tgfb1, Tnf (PMID 29743262)
- Ppara, Pparg, Slc27a1 (PMID 15647598)
- Rbp1, Wnt4 (PMID 30476341)
- Bax (PMID 36889213)
- Casp3 (PMID 29259978)
- Chat (PMID 21145954)
- Tp53 (PMID 34141174)

Mono-(2-ethylhexyl)phthalate results in decreased expression of mRNA:
- Cyp51, Fat1, Fdps, Fdx1, Got2, Gpx1, Gsta4, Hmgcs1, Hsp90aa1, Inha, Insl3, Pebp1, Prdx2, Vim (PMID 22087261)
- Bcl2, Bcl2l1, Foxo1, INS-1, INS-2, Pdx1, Sirt1 (PMID 34141174)
- Amh, Hsd3b1, Pdgfrb, Sod1, Sod2, Sohlh2 (PMID 32566080)
- Cyp17a1, Dhcr7, Mycn, Nr0b1, Star, Susd3 (PMID 16809437)
- Has2, Prkaca, Ptger2, Ptger4, Ptgs2, Tnfaip6 (PMID 36889213)
- Ddx4, Pou5f1 (PMID 30476341)
- Hmox1, Nfe2l2 (PMID 29259978)
- Cyp19a1 (PMID 12706301)
- Stat5a (PMID 35143864)
- Th (PMID 21145954)
- Timp2 (PMID 21832167)

Mono-(2-ethylhexyl)phthalate results in increased expression of protein:
- Ccn2, Got1, Gpt, Mmp2, Mmp9, Timp2 (PMID 35143864)
- Dll4, Jag1, Jag2, Notch1, Notch2, Notch4 (PMID 36988346)
- Fabp3, Ppara, Pparg, Slc27a1 (PMID 15647598)
- Ctnnb1, Ocln, Tjp1 (PMID 31726466)
- Casp3, Casp7 (PMID 36889213)
- Cxcl1, Mpo (PMID 29743262)
- Cat (PMID 2306265)
- Ddit3 (PMID 37979351)
- Tnfrsf10b (PMID 12490136)

Mono-(2-ethylhexyl)phthalate results in decreased expression of protein:
- Bcl2, Has2, Ptger4, Ptgs2, Tnfaip6 (PMID 36889213)
- Cdh2, Snai1, Snai2, Vim (PMID 31726466)
- Cebpa, Timp2 (PMID 21832167)
- Hmox1, Nfe2l2 (PMID 29259978)
- Ocln, Tjp1 (PMID 18214902)
- Amh (PMID 19440488)
- Cyp17a1 (PMID 22087261)
- Gja1 (PMID 29940330)
- Gpx1 (PMID 35143864)

Mono-(2-ethylhexyl)phthalate affects the expression of mRNA:
- C7h19orf25, Dhcr7 (PMID 16809437)
- Ppard (PMID 15647598)

Mono-(2-ethylhexyl)phthalate affects the expression of:
- Cyp17a1, Dhcr7, Star (PMID 19560483)

Mono-(2-ethylhexyl)phthalate results in decreased activity of protein:
- Cyp2c11, Cyp3a62 (PMID 27432241)
- Hsd11b2 (PMID 19786001)

Mono-(2-ethylhexyl)phthalate affects the expression of protein:
- Dll1, Notch3 (PMID 36988346)
- Ppard (PMID 15647598)

Mono-(2-ethylhexyl)phthalate results in increased activity of protein:
- Cyp11a1, Star (PMID 22525294)

Mono-(2-ethylhexyl)phthalate results in increased phosphorylation of protein:
- Mapk1, Mapk3 (PMID 37941498)

Mono-(2-ethylhexyl)phthalate affects the localization of protein:
- Myc (PMID 21832167)
- Ocln (PMID 29940330)

Mono-(2-ethylhexyl)phthalate results in decreased phosphorylation of protein:
- Smad2, Smad3 (PMID 31726466)

Mono-(2-ethylhexyl)phthalate results in increased cleavage of protein:
- Casp3 (PMID 30476341)

Mono-(2-ethylhexyl)phthalate results in increased susceptibility to protein:
- Ngf (PMID 21145954)

Interactions in context:
- mono-(2-ethylhexyl)phthalate binds to and affects the activity of AGL protein (PMID 19240039)
- mono-(2-ethylhexyl)phthalate inhibits the reaction [INS1 protein results in increased phosphorylation of AKT1 protein] (PMID 28526321)
- mono-(2-ethylhexyl)phthalate inhibits the reaction [INS1 protein results in increased expression of ARRB2 protein] (PMID 28526321)
- PTGS2 protein inhibits the reaction [mono-(2-ethylhexyl)phthalate results in increased expression of BAX mRNA] (PMID 36889213)
- Genistein inhibits the reaction [mono-(2-ethylhexyl)phthalate results in increased expression of and results in increased cleavage of CASP3 protein] (PMID 29259978)
- Genistein inhibits the reaction [mono-(2-ethylhexyl)phthalate results in increased expression of CASP3 mRNA] (PMID 29259978)
- mono-(2-ethylhexyl)phthalate results in increased expression of and results in increased cleavage of CASP3 protein (PMID 29259978)
- PTGS2 protein inhibits the reaction [mono-(2-ethylhexyl)phthalate results in increased expression of CASP3 protein] (PMID 36889213)
- PTGS2 protein inhibits the reaction [mono-(2-ethylhexyl)phthalate results in increased expression of CASP7 protein] (PMID 36889213)
- Cycloheximide inhibits the reaction [mono-(2-ethylhexyl)phthalate results in increased expression of CAT protein] (PMID 6845354)
- [Ascorbic Acid co-treated with Vitamin E] inhibits the reaction [mono-(2-ethylhexyl)phthalate affects the localization of CDH2 protein] (PMID 29940330)
- mono-(2-ethylhexyl)phthalate results in increased expression of and affects the localization of CDH2 protein (PMID 29940330)
- TGFB1 protein inhibits the reaction [mono-(2-ethylhexyl)phthalate results in decreased expression of CDH2 protein] (PMID 31726466)
- Colforsin inhibits the reaction [mono-(2-ethylhexyl)phthalate results in decreased expression of CEBPA protein] (PMID 21832167)
- STAT5A protein inhibits the reaction [mono-(2-ethylhexyl)phthalate results in increased expression of CTGF protein] (PMID 35143864)
- [Ascorbic Acid co-treated with Vitamin E] inhibits the reaction [mono-(2-ethylhexyl)phthalate affects the localization of CTNNB1 protein] (PMID 29940330)
- mono-(2-ethylhexyl)phthalate results in increased expression of and affects the localization of CTNNB1 protein (PMID 29940330)
- TGFB1 protein inhibits the reaction [mono-(2-ethylhexyl)phthalate results in increased expression of CTNNB1 protein] (PMID 31726466)
- Alitretinoin promotes the reaction [mono-(2-ethylhexyl)phthalate results in decreased expression of CYP19A1 mRNA] (PMID 12706301)
- CYP2C6 protein results in increased metabolism of mono-(2-ethylhexyl)phthalate (PMID 22186153, 23545481)
- [CYP2C6 protein results in increased metabolism of mono-(2-ethylhexyl)phthalate] which results in increased chemical synthesis of mono(2-ethyl-5-hydroxyhexyl) phthalate (PMID 22186153, 23545481)
- [CYP2C6 protein results in increased metabolism of mono-(2-ethylhexyl)phthalate] which results in increased chemical synthesis of mono(2-ethyl-5-oxohexyl)phthalate (PMID 22186153, 23545481)
- [CYP2C6 protein results in increased metabolism of mono-(2-ethylhexyl)phthalate] which results in increased chemical synthesis of phthalic acid (PMID 23545481)
- CYP3A2 protein results in increased metabolism of mono-(2-ethylhexyl)phthalate (PMID 22186153, 23545481)
- [CYP3A2 protein results in increased metabolism of mono-(2-ethylhexyl)phthalate] which results in increased chemical synthesis of mono(2-ethyl-5-hydroxyhexyl) phthalate (PMID 23545481)
- [CYP3A2 protein results in increased metabolism of mono-(2-ethylhexyl)phthalate] which results in increased chemical synthesis of mono(2-ethyl-5-oxohexyl)phthalate (PMID 23545481)
- [CYP3A2 protein results in increased metabolism of mono-(2-ethylhexyl)phthalate] which results in increased chemical synthesis of phthalic acid (PMID 22186153, 23545481)
- arginyl-2,'6'-dimethyltyrosyl-lysyl-phenylalaninamide inhibits the reaction [mono-(2-ethylhexyl)phthalate results in increased expression of DDIT3 protein] (PMID 37979351)
- mono-(2-ethylhexyl)phthalate inhibits the reaction [Tretinoin results in increased expression of FOXL2 mRNA] (PMID 30476341)
- Genistein inhibits the reaction [mono-(2-ethylhexyl)phthalate results in decreased expression of FOXO1 mRNA] (PMID 34942354)
- [Ascorbic Acid co-treated with Vitamin E] inhibits the reaction [mono-(2-ethylhexyl)phthalate results in decreased expression of GJA1 protein] (PMID 29940330)
- [PTGS2 protein co-treated with mono-(2-ethylhexyl)phthalate] results in decreased expression of GNAS protein (PMID 36889213)
- mono-(2-ethylhexyl)phthalate inhibits the reaction [INS1 protein results in increased phosphorylation of GSK3B protein] (PMID 28526321)
- PTGS2 protein inhibits the reaction [mono-(2-ethylhexyl)phthalate results in decreased expression of HAS2 mRNA] (PMID 36889213)
- Genistein inhibits the reaction [mono-(2-ethylhexyl)phthalate results in decreased expression of HMOX1 mRNA] (PMID 29259978)
- Genistein inhibits the reaction [mono-(2-ethylhexyl)phthalate results in decreased expression of HMOX1 protein] (PMID 29259978)
- Genistein inhibits the reaction [mono-(2-ethylhexyl)phthalate results in decreased expression of HSD3B1 mRNA] (PMID 32566080)
- Genistein results in decreased expression of [mono-(2-ethylhexyl)phthalate results in decreased expression of HSP90AA1 mRNA] (PMID 32566080)
- [INS1 protein co-treated with mono-(2-ethylhexyl)phthalate] results in decreased expression of and results in decreased phosphorylation of INSR protein (PMID 28526321)
- [INS1 protein co-treated with mono-(2-ethylhexyl)phthalate] results in decreased expression of IRS1 protein (PMID 28526321)
- [INS1 protein co-treated with mono-(2-ethylhexyl)phthalate] results in decreased expression of RAB13 protein (PMID 28526321)
- [INS1 protein co-treated with mono-(2-ethylhexyl)phthalate] results in decreased expression of RAB8A protein (PMID 28526321)
- [INS1 protein co-treated with mono-(2-ethylhexyl)phthalate] results in decreased expression of SLC2A4 protein (PMID 28526321)
- [INS1 protein co-treated with mono-(2-ethylhexyl)phthalate] results in decreased expression of SRC protein (PMID 28526321)
- [INS1 protein co-treated with mono-(2-ethylhexyl)phthalate] results in decreased expression of STX4 protein (PMID 28526321)
- [INS1 protein co-treated with mono-(2-ethylhexyl)phthalate] results in decreased expression of STXBP3 protein (PMID 28526321)
- [INS1 protein co-treated with mono-(2-ethylhexyl)phthalate] results in decreased expression of STXBP4 protein (PMID 28526321)
- [INS1 protein co-treated with mono-(2-ethylhexyl)phthalate] results in decreased expression of TBC1D4 protein (PMID 28526321)
- [INS1 protein co-treated with mono-(2-ethylhexyl)phthalate] results in increased phosphorylation of SLC2A4 protein (PMID 28526321)
- mono-(2-ethylhexyl)phthalate affects the reaction [INS1 protein affects the expression of LNPEP protein] (PMID 28526321)
- mono-(2-ethylhexyl)phthalate affects the reaction [INS1 protein affects the expression of SNAP23 protein] (PMID 28526321)
- mono-(2-ethylhexyl)phthalate inhibits the reaction [INS1 protein results in increased abundance of Glycogen] (PMID 28526321)
- mono-(2-ethylhexyl)phthalate inhibits the reaction [INS1 protein results in increased expression of SLC2A4 protein] (PMID 28526321)
- mono-(2-ethylhexyl)phthalate inhibits the reaction [INS1 protein results in increased phosphorylation of TBC1D4 protein] (PMID 28526321)
- mono-(2-ethylhexyl)phthalate inhibits the reaction [INS1 protein results in increased uptake of Deoxyglucose] (PMID 28526321)
- mono-(2-ethylhexyl)phthalate inhibits the reaction [LHB protein results in increased secretion of Testosterone] (PMID 19440488)
- STAT5A protein inhibits the reaction [mono-(2-ethylhexyl)phthalate results in increased expression of MMP2 protein] (PMID 35143864)
- STAT5A protein inhibits the reaction [mono-(2-ethylhexyl)phthalate results in increased expression of MMP9 protein] (PMID 35143864)
- Genistein inhibits the reaction [mono-(2-ethylhexyl)phthalate results in decreased expression of NFE2L2 mRNA] (PMID 29259978)
- Genistein inhibits the reaction [mono-(2-ethylhexyl)phthalate results in decreased expression of NFE2L2 protein] (PMID 29259978)
- N-(N-(3,5-difluorophenacetyl)alanyl)phenylglycine tert-butyl ester inhibits the reaction [mono-(2-ethylhexyl)phthalate results in increased expression of NOTCH1 protein] (PMID 36988346)
- N-(N-(3,5-difluorophenacetyl)alanyl)phenylglycine tert-butyl ester inhibits the reaction [mono-(2-ethylhexyl)phthalate results in increased expression of NOTCH2 protein] (PMID 36988346)
- mono-(2-ethylhexyl)phthalate promotes the reaction [Tretinoin results in increased expression of NR0B1 mRNA] (PMID 30476341)
- [Ascorbic Acid co-treated with Vitamin E] inhibits the reaction [mono-(2-ethylhexyl)phthalate affects the localization of OCLN protein] (PMID 29940330)
- mono-(2-ethylhexyl)phthalate results in decreased expression of and results in decreased localization of OCLN protein (PMID 37941498)
- TGFB1 protein inhibits the reaction [mono-(2-ethylhexyl)phthalate results in increased expression of OCLN protein] (PMID 31726466)
- PTGS2 protein inhibits the reaction [mono-(2-ethylhexyl)phthalate results in decreased expression of PRKACA mRNA] (PMID 36889213)
- PTGS2 protein inhibits the reaction [mono-(2-ethylhexyl)phthalate results in decreased expression of PTGER2 mRNA] (PMID 36889213)
- PTGS2 protein inhibits the reaction [mono-(2-ethylhexyl)phthalate results in decreased expression of PTGER2 protein] (PMID 36889213)
- PTGS2 protein inhibits the reaction [mono-(2-ethylhexyl)phthalate results in decreased expression of PTGER4 mRNA] (PMID 36889213)
- PTGS2 protein inhibits the reaction [mono-(2-ethylhexyl)phthalate results in decreased expression of PTGER4 protein] (PMID 36889213)
- TGFB1 protein inhibits the reaction [mono-(2-ethylhexyl)phthalate results in decreased phosphorylation of SMAD2 protein] (PMID 31726466)
- TGFB1 protein inhibits the reaction [mono-(2-ethylhexyl)phthalate results in decreased phosphorylation of SMAD3 protein] (PMID 31726466)
- TGFB1 protein inhibits the reaction [mono-(2-ethylhexyl)phthalate results in decreased expression of SNAI1 protein] (PMID 31726466)
- TGFB1 protein inhibits the reaction [mono-(2-ethylhexyl)phthalate results in decreased expression of SNAI2 protein] (PMID 31726466)
- mono-(2-ethylhexyl)phthalate promotes the reaction [Tretinoin results in decreased expression of STAR mRNA] (PMID 30476341)
- mono-(2-ethylhexyl)phthalate results in decreased expression of and results in decreased phosphorylation of STAT5A protein (PMID 35143864)
- STAT5A protein inhibits the reaction [mono-(2-ethylhexyl)phthalate results in increased expression of TIMP2 protein] (PMID 35143864)
- TGFB1 protein inhibits the reaction [mono-(2-ethylhexyl)phthalate results in decreased expression of VIM protein] (PMID 31726466)
- TGFB1 protein inhibits the reaction [mono-(2-ethylhexyl)phthalate results in increased expression of TJP1 protein] (PMID 31726466)
- Colforsin inhibits the reaction [mono-(2-ethylhexyl)phthalate results in decreased expression of TIMP2 protein] (PMID 21832167)
- [Ascorbic Acid co-treated with Vitamin E] inhibits the reaction [mono-(2-ethylhexyl)phthalate results in decreased expression of TJP1 protein] (PMID 29940330)
- mono-(2-ethylhexyl)phthalate results in decreased expression of and results in decreased localization of TJP1 protein (PMID 37941498)
- mono-(2-ethylhexyl)phthalate promotes the reaction [Tretinoin results in increased expression of WNT4 mRNA] (PMID 30476341)

Effects on cell and tissue processes:
- mono-(2-ethylhexyl)phthalate results in increased activation of cysteine-type endopeptidase activity involved in apoptotic process, in Testis, Germ Cells (PMID 30476341)
- mono-(2-ethylhexyl)phthalate results in decreased antioxidant activity, in Pancreas, Islets of Langerhans, Insulin-Secreting Cells, Cell Line (PMID 34141174)
- mono-(2-ethylhexyl)phthalate results in decreased antioxidant activity, in Embryo, Mammalian, Testis, Microphysiological Systems (PMID 32566080)
- Genistein inhibits the reaction [mono-(2-ethylhexyl)phthalate results in increased apoptotic process], in Sertoli Cells, Cells, Cultured (PMID 29259978)
- mono-(2-ethylhexyl)phthalate results in increased apoptotic process, in Sertoli Cells, Cells, Cultured (PMID 29259978)
- [Ascorbic Acid co-treated with Vitamin E] inhibits the reaction [mono-(2-ethylhexyl)phthalate results in decreased cell growth], in Leydig Cells (PMID 29663635)
- mono-(2-ethylhexyl)phthalate results in decreased cell growth, in Leydig Cells (PMID 29663635)
- Genistein inhibits the reaction [mono-(2-ethylhexyl)phthalate results in decreased cell population proliferation], in Sertoli Cells, Cells, Cultured (PMID 29259978)
- mono-(2-ethylhexyl)phthalate results in decreased cell population proliferation, in Sertoli Cells, Cells, Cultured (PMID 29259978)
- mono-(2-ethylhexyl)phthalate results in decreased establishment of Sertoli cell barrier, in Blood-Testis Barrier (PMID 37941498)
- Genistein inhibits the reaction [[mono-(2-ethylhexyl)phthalate affects glutathione metabolic process] which results in decreased abundance of Glutathione], in Sertoli Cells, Cells, Cultured (PMID 29259978)
- mono-(2-ethylhexyl)phthalate affects glutathione metabolic process, in Sertoli Cells, Cells, Cultured (PMID 29259978)
- [mono-(2-ethylhexyl)phthalate affects glutathione metabolic process] which results in decreased abundance of Glutathione, in Sertoli Cells, Cells, Cultured (PMID 29259978)
- Genistein inhibits the reaction [[mono-(2-ethylhexyl)phthalate results in increased lipid oxidation] which results in increased abundance of Thiobarbituric Acid Reactive Substances], in Sertoli Cells, Cells, Cultured (PMID 29259978)
- mono-(2-ethylhexyl)phthalate results in increased lipid oxidation, in Sertoli Cells, Cells, Cultured (PMID 29259978)
- [mono-(2-ethylhexyl)phthalate results in increased lipid oxidation] which results in increased abundance of Thiobarbituric Acid Reactive Substances, in Sertoli Cells, Cells, Cultured (PMID 29259978)
- [mono-(2-ethylhexyl)phthalate co-treated with Clodronic Acid] results in increased macrophage apoptotic process, in Blood (PMID 29743262)
- mono-(2-ethylhexyl)phthalate results in increased macrophage apoptotic process, in Blood (PMID 29743262)
- [mono-(2-ethylhexyl)phthalate co-treated with Clodronic Acid] affects macrophage homeostasis, in Blood (PMID 29743262)
- [Clodronic Acid co-treated with mono-(2-ethylhexyl)phthalate] results in increased macrophage migration, in Testis (PMID 29743262)
- mono-(2-ethylhexyl)phthalate results in increased macrophage migration, in Testis (PMID 29743262)
- [mono-(2-ethylhexyl)phthalate results in increased macrophage migration] which results in increased expression of IL6, in Testis (PMID 29743262)
- [mono-(2-ethylhexyl)phthalate results in increased macrophage migration] which results in increased expression of TNF, in Testis (PMID 29743262)
- Genistein inhibits the reaction [mono-(2-ethylhexyl)phthalate results in increased necrotic cell death], in Sertoli Cells, Cells, Cultured (PMID 29259978)
- mono-(2-ethylhexyl)phthalate results in increased necrotic cell death, in Sertoli Cells, Cells, Cultured (PMID 29259978)
- [mono-(2-ethylhexyl)phthalate results in increased negative regulation of establishment of Sertoli cell barrier] which results in increased positive regulation of macrophage migration, in Blood-Testis Barrier, Macrophages (PMID 38565259)
- mono-(2-ethylhexyl)phthalate results in increased negative regulation of glutathione biosynthetic process, in Embryo, Mammalian, Testis, Microphysiological Systems (PMID 32566080)
- mono-(2-ethylhexyl)phthalate results in increased negative regulation of insulin secretion involved in cellular response to glucose stimulus, in Pancreas, Islets of Langerhans, Insulin-Secreting Cells, Cell Line (PMID 34141174)
- mono-(2-ethylhexyl)phthalate results in increased negative regulation of superoxide dismutase activity, in Embryo, Mammalian, Testis, Microphysiological Systems (PMID 32566080)
- Genistein inhibits the reaction [mono-(2-ethylhexyl)phthalate results in increased negative regulation of testosterone secretion], in Embryo, Mammalian, Testis, Microphysiological Systems (PMID 32566080)
- mono-(2-ethylhexyl)phthalate results in increased negative regulation of testosterone secretion, in Embryo, Mammalian, Testis, Microphysiological Systems (PMID 32566080)
- mono-(2-ethylhexyl)phthalate results in increased neutrophil migration, in Testis (PMID 29743262)
- [mono-(2-ethylhexyl)phthalate results in increased neutrophil migration] which results in increased expression of MPO protein, in Testis (PMID 29743262)
- [Diethylhexyl Phthalate results in increased phthalate metabolic process] which results in increased abundance of mono-(2-ethylhexyl)phthalate, in Urine (PMID 30078309)
- mono-(2-ethylhexyl)phthalate results in increased positive regulation of apoptotic process, in Testis (PMID 28238932)
- mono-(2-ethylhexyl)phthalate results in increased positive regulation of apoptotic process, in Spermatogonia (PMID 38113427)
- mono-(2-ethylhexyl)phthalate results in increased positive regulation of apoptotic process, in Testis, Leydig Cells, Sertoli Cells, Cell Line (PMID 37979351)
- mono-(2-ethylhexyl)phthalate results in increased positive regulation of apoptotic process, in Germ Cells (PMID 37941498)
- mono-(2-ethylhexyl)phthalate results in increased positive regulation of apoptotic process, in Ovary, Granulosa Cells (PMID 36889213)
- PTGS2 protein inhibits the reaction [mono-(2-ethylhexyl)phthalate results in increased positive regulation of apoptotic process], in Ovary, Granulosa Cells (PMID 36889213)
- mono-(2-ethylhexyl)phthalate results in increased positive regulation of cysteine-type endopeptidase activity involved in apoptotic process, in Germ Cells (PMID 37941498)
- [mono-(2-ethylhexyl)phthalate results in increased positive regulation of inflammatory response] which results in increased positive regulation of macrophage migration, in Testis, Macrophages (PMID 34010400)
- [[mono-(2-ethylhexyl)phthalate results in increased positive regulation of inflammatory response] which results in increased positive regulation of macrophage migration] which results in increased spermatid differentiation, in Testis, Macrophages, Spermatogonia (PMID 34010400)
- [mono-(2-ethylhexyl)phthalate results in increased positive regulation of inflammatory response] which results in increased positive regulation of neutrophil migration, in Testis, Neutrophils (PMID 34010400)
- mono-(2-ethylhexyl)phthalate results in increased positive regulation of lipid catabolic process, in Liver, Hepatocytes, Cell Line (PMID 35143864)
- [Ascorbic Acid co-treated with Vitamin E] inhibits the reaction [mono-(2-ethylhexyl)phthalate results in increased positive regulation of p38MAPK cascade], in Sertoli Cells, Cells, Cultured (PMID 29940330)
- mono-(2-ethylhexyl)phthalate results in increased positive regulation of p38MAPK cascade, in Sertoli Cells, Cells, Cultured (PMID 29940330)
- [Ascorbic Acid co-treated with Vitamin E] inhibits the reaction [mono-(2-ethylhexyl)phthalate results in increased positive regulation of reactive oxygen species biosynthetic process], in Sertoli Cells, Cells, Cultured (PMID 29940330)
- mono-(2-ethylhexyl)phthalate results in increased positive regulation of reactive oxygen species biosynthetic process, in Sertoli Cells, Cells, Cultured (PMID 29940330)
- mono-(2-ethylhexyl)phthalate results in increased positive regulation of reactive oxygen species biosynthetic process, in Liver, Hepatocytes, Cell Line (PMID 35143864)
- Genistein inhibits the reaction [mono-(2-ethylhexyl)phthalate results in increased positive regulation of testosterone secretion], in Testis, Microphysiological Systems (PMID 26316063)
- mono-(2-ethylhexyl)phthalate results in increased positive regulation of testosterone secretion, in Testis, Microphysiological Systems (PMID 26316063)
- [Ascorbic Acid co-treated with Vitamin E] inhibits the reaction [mono-(2-ethylhexyl)phthalate results in increased reactive oxygen species biosynthetic process], in Leydig Cells (PMID 29663635)
- mono-(2-ethylhexyl)phthalate results in increased reactive oxygen species biosynthetic process, in Leydig Cells (PMID 29663635)
- Genistein inhibits the reaction [[mono-(2-ethylhexyl)phthalate results in increased reactive oxygen species metabolic process] which results in increased abundance of Reactive Oxygen Species], in Sertoli Cells, Cells, Cultured (PMID 29259978)
- mono-(2-ethylhexyl)phthalate results in increased reactive oxygen species metabolic process, in Sertoli Cells, Cells, Cultured, Intracellular Space (PMID 29259978)
- [mono-(2-ethylhexyl)phthalate results in increased reactive oxygen species metabolic process] which results in increased abundance of Reactive Oxygen Species, in Sertoli Cells, Cells, Cultured, Intracellular Space (PMID 29259978)
- mono-(2-ethylhexyl)phthalate inhibits the reaction [Tretinoin results in decreased seminiferous tubule development], in Testis (PMID 30476341)
- Genistein inhibits the reaction [mono-(2-ethylhexyl)phthalate results in decreased superoxide dismutase activity], in Sertoli Cells, Cells, Cultured (PMID 29259978)
- mono-(2-ethylhexyl)phthalate results in decreased superoxide dismutase activity, in Sertoli Cells, Cells, Cultured (PMID 29259978)
